Pathway figure: Schema of the FUS1 pathway
Paper: Tumor Suppressor FUS1 Signaling Pathway. Lin Ji, et al. J Thorac Oncol. ;3(4):327-330. PMC3370667, F1
Text mining of the figure suggests these Homo sapiens genes: EGF, EGFR, MDM2, BAX, APAF1, CASP9

Caption: Schema of the FUS1 pathway. Activation of FUS1 in normal cells in response to apoptotic stimuli, stress, or restoration of wt-FUS1 function by ectopic gene transfer in FUS1-deficient tumor cells activates the intrinsic mitochondrial apopto-sis pathway. Activation of FUS1 triggers cytochrome c (Cyt C) release from the inner membrane of mitochondria to the cy-tosol, selectively and directly interacts with Apaf-1 and recruits it to a critical subcellular location, and activates Apaf-1 by induction of its ATPase activity in situ thus facilitating downstream Apaf-1-mediated apoptosome assembly, caspase activation, and apoptosis induction. Activation of FUS1 may also block MDM2-associated proteolytic degradation of p53 and enhance the p53-dependent apoptotic pathway. The potent tumor suppressor activity of FUS1 is also in part mediated by its inhibition of multiple oncogenic protein tyrosine kinases (PTKs) including EGFR, PDGFR, c-Abl, c-Kit, and AKT that are up-regulated in cancer cells. FUS1-mediated inactivation of these oncogenic PTKs leads to induction of apoptosis and inhibition of tumor cell proliferation and survival.
